rimorphin
Rattus norvegicus, Comparative Toxicogenomics Database, MeSH C036200

Interactions in context:
- [Glyphosate affects the expression of PDYN protein] which results in decreased abundance of rimorphin (PMID 34474092)
